Organism: Rattus norvegicus
Source: PhosphoSitePlus regulatory sites

Modified sites with a known effect (1):
- S409 phosphorylation: SLREKEIsADLADLS | process: neural plasticity | note: synaptic targeting of GluK1 is inhibited | PMID 28717010

Protein: Neto2 (neuropilin and tolloid like 2)
Protein type: Adaptor/scaffold; Membrane protein, integral
UniProt: C6K2K4
